Reaction: Succinyl-CoA + D-Serine <-> Coenzyme A + N-Succinyl-D-serine (SABIO-RK)

Geobacillus kaustophilus: Acyltransferases (EC 2.3.1), GK0925 (Q5L1H0). Source: Evolution of enzymatic activities in the enolase superfamily: N-succinylamino acid racemase and a new pathway for the irreversible conversion of D- to L-amino acids (PMID 16584181).
  - D-Serine + Succinyl-CoA => Coenzyme A + N-Succinyl-D-serine